Reaction: H2O + N-Acetylglucosamine 6-phosphate <-> Phosphate + N-Acetylglucosamine (SABIO-RK)

Homo sapiens: N-acylneuraminate-9-phosphatase (EC 3.1.3.29), NANP (Q8TBE9). Source: Identification of the sequence encoding N-acetylneuraminate-9-phosphate phosphatase (PMID 16237198).
  N-Acetylglucosamine 6-phosphate + H2O => Phosphate + N-Acetylglucosamine; recombinant; pH 7.4, 37 °C; Km(N-Acetylglucosamine 6-phosphate) 0.0059 M, concentration(N-Acetylglucosamine 6-phosphate) 0 to 0.005 M, kcat/Km(N-Acetylglucosamine 6-phosphate) 1500 M^-1 s^-1, Vmax 4.1e-05 mol s^-1 g^-1